ADRB3
Type: protein
Organism: Homo sapiens
Identifier: P13945
Protein name: Beta-3 adrenergic receptor

Targets:
1. ADRB3 up-regulates the activity of GNA15 by binding. PMID 37742189
2. ADRB3 up-regulates the activity of GNAL by binding. PMID 31160049
3. ADRB3 up-regulates the activity of GNAS by binding. PMID 31160049, PMID 37742189